Biomarkers in Glycogen Storage Diseases: An Update
Biomarkers in Glycogen Storage Diseases: An Update. Alberto Molares-Vila, et al. Int J Mol Sci. 2021 May;22(9):4381. PMC8122709, F1

(a) Glycolysis–gluconeogenesis pathway showing steps disrupted in every GSD. Abbreviations: Glycogen Synthase Deficiency (GSD 0); Von Gierke Disease (GSD Ia, Ib, Ic, Id); Pompe disease (GSD II); Cori-Forbes Disease (GSD III); Andersen Disease (GSD IV); McArdle Disease (GSD V); Hers Disease (GSD VI); Phosphofructokinase Deficiency (GSD VII); Muscle Phosphorylase b Kinase Deficiency (GSD VIII); Liver Phosphorylase Kinase Deficiency (GSD IX); Fanconi-Bickel Syndrome (GSD XI); Phosphoglucomutase 1 Deficiency (GSD XIV); Glycogenin Deficiency (XV). (b) “Zoomed in” detail of pyruvate formation in final glycolysis steps from a. Abbreviations: Muscle Phosphoglycerate Mutase Deficiency (GSDX); Aldolase A Deficiency (GSDXII); Enolase 3 Deficiency (GSDXIII).

Possible Homo sapiens genes, matched automatically to the figure's text: C5, SLC2A4, DECR1, PRKAA1, PRKAA2, PRKAB1, PRKAB2, PRKAG1, PRKAG2, PRKAG3, GLS, GAL, GALP, SLC2A2, LRP5
